Reaction: Diphosphate + UMP <-> Uracil + 5-Phospho-alpha-D-ribose 1-diphosphate (SABIO-RK)

Arabidopsis thaliana: uracil phosphoribosyltransferase (EC 2.4.2.9), UPP (Q9M336). Source: Pyrimidine Salvage: Physiological Functions and Interaction with Chloroplast Biogenesis (PMID 31101721).
  5-Phospho-alpha-D-ribose 1-diphosphate + Uracil => UMP + Diphosphate; concentration(5-Phospho-alpha-D-ribose 1-diphosphate) 0.0005 M, Hill coefficient(Uracil) 2.168, Vmax 3.869e-06 mol s^-1 g^-1, S_half(Uracil) 4.378e-05 M, concentration(Uracil) 0 to 0.0005 M
Bacillus subtilis: uracil phosphoribosyltransferase (EC 2.4.2.9), pyrR (P39765). Source: Kinetic studies of the uracil phosphoribosyltransferase reaction catalyzed by the Bacillus subtilis pyrimidine attenuation regulatory protein PyrR (PMID 12482852).
  Diphosphate + UMP => 5-Phospho-alpha-D-ribose 1-diphosphate + Uracil; rate law Ping Pong Bi Bi; pH 8.7, 37 °C; Km(UMP) 0.00013 ± 3.7e-05 M, Km(Diphosphate) 0.001 ± 0.00039 M, Vmax 7.5e-08 ± 1.667e-08 mol s^-1 g^-1, concentration(UMP) 3e-05 to 0.00024 M, kcat 0.0015 ± 0.0003 s^-1, concentration(Diphosphate) 0.0003 to 0.001 M
  5-Phospho-alpha-D-ribose 1-diphosphate + Uracil => UMP + Diphosphate; rate law Competitive product inhibition; pH 8.7, 37 °C; Ki(UMP) 0.000122 ± 1.2e-05 M
  Uracil + 5-Phospho-alpha-D-ribose 1-diphosphate => UMP + Diphosphate; rate law Uncompetitive product inhibition; pH 8.7, 37 °C; Ki(UMP) 0.000149 ± 1.5e-05 M
  Uracil + 5-Phospho-alpha-D-ribose 1-diphosphate => UMP + Diphosphate; rate law Uncompetitive product inhibition; pH 8.7, 37 °C; Ki(Diphosphate) 0.0022 ± 0.0005 M
  5-Phospho-alpha-D-ribose 1-diphosphate + Uracil => UMP + Diphosphate; rate law Product inhibition; pH 8.7, 37 °C; Ki(Diphosphate) 0.0018 ± 0.0005 M
  Uracil + 5-Phospho-alpha-D-ribose 1-diphosphate => UMP + Diphosphate; inhibited by UDP; rate law Uncompetitive inhibition; pH 8.7, 37 °C; Ki(UDP) 0.000253 ± 2.8e-05 M
  Uracil + 5-Phospho-alpha-D-ribose 1-diphosphate => UMP + Diphosphate; inhibited by UDP; rate law Competitive inhibition; pH 8.7, 37 °C; Ki(UDP) 0.000232 ± 2.8e-05 M
  5-Phospho-alpha-D-ribose 1-diphosphate + Uracil => Diphosphate + UMP; inhibited by UTP; rate law Competitive inhibition; pH 8.7, 37 °C; Ki(UTP) 0.001066 ± 0.000132 M
  Uracil + 5-Phospho-alpha-D-ribose 1-diphosphate => Diphosphate + UMP; inhibited by UTP; rate law Uncompetitive inhibition; pH 8.7, 37 °C; Ki(UTP) 0.000924 ± 8.2e-05 M
  5-Phospho-alpha-D-ribose 1-diphosphate + Uracil => UMP + Diphosphate; rate law Ping Pong Bi Bi; pH 8.7, 37 °C; Km(Uracil) 0.000171 ± 1.9e-05 M, concentration(5-Phospho-alpha-D-ribose 1-diphosphate) 5e-05 to 0.0003 M, Vmax 0.000255 ± 1.667e-05 mol s^-1 g^-1, concentration(Uracil) 5e-05 to 0.0004 M, Km(5-Phospho-alpha-D-ribose 1-diphosphate) 5.9e-05 ± 1e-05 M
  5-Phospho-alpha-D-ribose 1-diphosphate + Uracil => Diphosphate + UMP; concentration(5-Phospho-alpha-D-ribose 1-diphosphate) 0.0003 to 0.001 M, Kd(5-Phospho-alpha-D-ribose 1-diphosphate) 1.8e-05 ± 2.4e-06 M
  UMP + Diphosphate => 5-Phospho-alpha-D-ribose 1-diphosphate + Uracil; Kd(UMP) 2.7e-05 ± 3e-06 M, concentration(UMP) 3e-05 to 0.00024 M
Escherichia coli: uracil phosphoribosyltransferase (EC 2.4.2.9), upp (P0A8F0). Source: Kinetic mechanism of uracil phosphoribosyltransferase from Escherichia coli and catalytic importance of the conserved proline in the PRPP binding site (PMID 10079076).
  5-Phospho-alpha-D-ribose 1-diphosphate + Uracil => Diphosphate + UMP; activated by GTP; rate law Sequential Bi Bi; recombinant; pH 8.5, 37 °C; Km(5-Phospho-alpha-D-ribose 1-diphosphate) 5.8e-05 ± 2.1e-05 M, kcat/Km(Uracil) 5.1e+06 M^-1 s^-1, concentration(Uracil) 1e-07 to 1e-05 M, concentration(5-Phospho-alpha-D-ribose 1-diphosphate) 2e-05 to 0.001 M, Km(Uracil) 5.3e-07 ± 2.1e-07 M, kcat/Km(5-Phospho-alpha-D-ribose 1-diphosphate) 4.7e+04 M^-1 s^-1, kcat 2.7 s^-1, Ki(5-Phospho-alpha-D-ribose 1-diphosphate) 1.4e-05 ± 3e-06 M, concentration(GTP) 0.001 M
  Uracil + 5-Phospho-alpha-D-ribose 1-diphosphate => UMP + Diphosphate; activated by GTP; kcat/Km(Uracil) 830 M^-1 s^-1, kcat 0.05 ± 0.002 s^-1, kcat/Km(5-Phospho-alpha-D-ribose 1-diphosphate) 3.8e+04 M^-1 s^-1, concentration(5-Phospho-alpha-D-ribose 1-diphosphate) 2e-05 to 0.001 M, Km(5-Phospho-alpha-D-ribose 1-diphosphate) 1.3e-06 ± 3e-07 M, concentration(Uracil) 1e-07 to 1e-05 M, Kd(5-Phospho-alpha-D-ribose 1-diphosphate) 9e-06 ± 2e-06 M, concentration(GTP) 0.001 M, Km(Uracil) 6e-05 ± 8e-06 M
  UMP + Diphosphate => 5-Phospho-alpha-D-ribose 1-diphosphate + Uracil; activated by GTP; recombinant; pH 8.5, 37 °C; kcat 0.024 ± 0.002 s^-1, concentration(5-Phospho-alpha-D-ribose 1-diphosphate) 0.0001 M, Kd(Diphosphate) 0.000164 ± 3.4e-05 M, concentration(unknown compound) 0.04 mg/ml, concentration(UMP) 0.001 M, Kd(UMP) 1.4e-05 ± 4e-06 M, concentration(Diphosphate) 0.001 M, concentration(GTP) 0.001 M
  Diphosphate + UMP => 5-Phospho-alpha-D-ribose 1-diphosphate + Uracil; activated by GTP; concentration(Diphosphate) 0.001 M, concentration(GTP) 0.001 M, concentration(Enzyme) 0.04 mg/ml, Kd(UMP) 3e-05 ± 8e-06 M, kcat 0.00041 ± 3e-05 s^-1, concentration(5-Phospho-alpha-D-ribose 1-diphosphate) 0.0001 M, concentration(UMP) 0.001 M
  Uracil + 5-Phospho-alpha-D-ribose 1-diphosphate => UMP + Diphosphate; activated by GTP; rate law Michaelis-Menten; recombinant; pH 8.5, 37 °C; Km(Uracil) 6.3e-07 ± 1.2e-07 M, Vmax 0.0001167 mol s^-1 g^-1, concentration(GTP) 0.001 M, concentration(Uracil) 0 to 1e-05 M, concentration(5-Phospho-alpha-D-ribose 1-diphosphate) 0.001 M
  Uracil + 5-Phospho-alpha-D-ribose 1-diphosphate => UMP + Diphosphate; activated by GTP; Km(Uracil) 6e-05 ± 8e-06 M, concentration(GTP) 0.001 M, concentration(Uracil) 0 to 0.0005 M, Vmax 2.167e-06 mol s^-1 g^-1, concentration(5-Phospho-alpha-D-ribose 1-diphosphate) 0.001 M
  Uracil + 5-Phospho-alpha-D-ribose 1-diphosphate => Diphosphate + UMP; activated by GTP; rate law Michaelis-Menten; recombinant; pH 8.5, 37 °C; Vmax 0.0001167 mol s^-1 g^-1, concentration(5-Phospho-alpha-D-ribose 1-diphosphate) 0 to 0.001 M, Km(5-Phospho-alpha-D-ribose 1-diphosphate) 7.3e-05 ± 1.9e-05 M, concentration(Uracil) 0.0001 M, concentration(GTP) 0.001 M
  Uracil + 5-Phospho-alpha-D-ribose 1-diphosphate => Diphosphate + UMP; activated by GTP; concentration(5-Phospho-alpha-D-ribose 1-diphosphate) 1.8e-06 to 0.00036 M, concentration(Uracil) 0.0005 M, concentration(GTP) 0.001 M, Km(5-Phospho-alpha-D-ribose 1-diphosphate) 1.3e-06 ± 4e-07 M, Vmax 2.2e-06 ± 1e-07 mol s^-1 g^-1
  Diphosphate + UMP => 5-Phospho-alpha-D-ribose 1-diphosphate + Uracil; activated by GTP; concentration(UMP) 0.001 M, concentration(Diphosphate) 0.001 M, Keq 1.2e+04 to 1.5e+04, concentration(GTP) 0.001 M
Toxoplasma gondii: uracil phosphoribosyltransferase (EC 2.4.2.9), uprt (Q26998). Source: Expression, purification, and characterization of uracil phosphoribosyltransferase from Toxoplasma gondii (PMID 9247925).
  5-Phospho-alpha-D-ribose 1-diphosphate + Uracil => UMP + Diphosphate; cofactor Mg2+; rate law Michaelis-Menten; recombinant; 37 °C; concentration(5-Phospho-alpha-D-ribose 1-diphosphate) 8e-05 to 0.008 M, Km(5-Phospho-alpha-D-ribose 1-diphosphate) 0.000243 M, concentration(Mg2+) 0.005 M, Vmax 7.5e-06 ± 2.167e-06 mol s^-1 g^-1, concentration(Uracil) 0.0001 M
  Uracil + 5-Phospho-alpha-D-ribose 1-diphosphate => UMP + Diphosphate; cofactor Mg2+; rate law Michaelis-Menten; recombinant; 37 °C; concentration(Uracil) 2.5e-07 to 4.2e-05 M, Vmax 7.5e-06 ± 2.167e-06 mol s^-1 g^-1, Km(Uracil) 3.5e-06 M, concentration(Mg2+) 0.005 M, concentration(5-Phospho-alpha-D-ribose 1-diphosphate) 5e-06 M
  5-Phospho-alpha-D-ribose 1-diphosphate + Uracil => Diphosphate + UMP; inhibited by 5-FU; cofactor Mg2+; rate law Competitive inhibition; recombinant; 37 °C; concentration(5-FU) 0.0002 M, Ki(5-FU) 2.5e-05 M, concentration(Uracil) 8e-06 to 0.0002 M, concentration(5-Phospho-alpha-D-ribose 1-diphosphate) 0.005 M, concentration(Mg2+) 0.005 M